MNXR114899: beta-hydroxy steroid dehydrogenase

Reaction: testosterone + NAD(P) = NAD(P)H + androst-4-ene-3,17-dione
Not balanced or not checked.
EC numbers: 1.1.1.51 (3(or 17)beta-hydroxysteroid dehydrogenase)

The same reaction in each source database:
- MetaCyc 1.1.1.51-RXN: testosterone + NAD(P)+ <=> androstenedione + NAD(P)H + H+
- ModelSEED rxn16891 (beta-hydroxy steroid dehydrogenase; 1.1.1.51-RXN.c; 17-ketoreductase; 17beta-hydroxy steroid dehydrogenase; 3(or 17)beta-hydroxysteroid dehydrogenase; 3(or 17)beta-hydroxysteroid:NAD(P)+ oxidoreductase; 3beta-hydroxy steroid dehydrogenase; 3beta-hydroxysteroid dehydrogenase): Testosterone + NAD-P-OR-NOP = H+ + Androstenedione + NADH-P-OR-NOP
